Complex: DNA replication factor A complex
Organism: Saccharomyces cerevisiae S288C
Source: CYC2008 curated catalogue

Subunits:
RFA1
RFA2
RFA3

Method: Co-purification
References: PMID 2554144